Pathway figure: Plant phenolic compounds biosynthetic pathways and expression modulation under stresses
Paper: Integrating stress responses and secondary metabolism: the regulatory functions of histone deacetylases in medicinal plants. Yingdie Yang, et al. Front Plant Sci. 2026 May 28;17(NA). PMC13253510, F3
Text mining of the figure suggests these Homo sapiens genes: LITAF, PAM, LRIT1, SHCBP1, LYST

Caption: Plant phenolic compounds biosynthetic pathways and expression modulation under stresses. Phenolic compounds are produced through shikimate/phenylpropanoid and malonyl-CoA-derived branches. Stress commonly induces expression of key enzymes such as PAL (phenylalanine ammonia-lyase), C4H (cinnamate 4-hydroxylase), 4CL (4-coumarate CoA ligase) and CHS (chalcone synthase)
